Phenylalanine metabolism

Organism: Homo sapiens
Source: Reactome R-HSA-8964208; GO: obsolete L-phenylalanine metabolic process (GO:0006558)

The first reaction in this pathway converts phenylalanine to tyrosine, coupled to the conversion of tetrahydrobiopterin to 4a-hydroxytetrahydrobiopterin, catalyzed by phenylalanine hydroxylase. Deficiencies in this enzyme are responsible for the commonest form of phenylketonuria (PKU) in humans. This reaction functions both as the first step in the pathway by which the body disposes of excess phenylalanine, and as a source of the amino acid tyrosine. The next two reactions are responsible for the regeneration of tetrahydrobiopterin from 4a-hydroxytetrahydrobiopterin (Blau et al. 2001).

Parent pathway: Phenylalanine and tyrosine metabolism

Steps, following the curated links (steps without a link are placed after those that make their inputs):

Step 1. ASRGL1 hydrolyses aspartame to L-Asp, L-Phe, MeOH
Inputs: aspartame + H2O
Outputs: MeOH + L-Phe + L-Asp
Location: cytosol
Enzyme or catalyst: ASRGL1 heterodimer, omega peptidase activity (EC 3.4.19.2, 3.4.19.1)
The human isoaspartyl peptidase/L-asparaginase (ASRGL1) is an N-terminal nucleophile (Ntn) hydrolase superfamily member that catalyses the hydrolysis of l-asparagine and aspartyl-dipeptides and their methyl esters such as the artificial sweetener aspartame (alpha-L-Asp-L-Phe methyl ester), annotated here (Cantor et al. 2009, Li et al. 2012, Nomme et al. 2014). ASRGL1, localized to the cytosol, is active as a heterodimer formed by autocleavage between Gly167 and Thr168 (Nomme et al. 2012).
The enzyme is expressed in brain, kidney, testis and the gastrointestinal tract. Its physiological substrates are not known, and its role in aspartame metabolism may be limited in vivo, as most dietary aspartame is broken down by other known peptidases associated with intestinal microvilli (Hooper et al. 1994).
Where:
  aspartame = aspartame zwitterion
  MeOH = methanol
  L-Phe = L-phenylalanine zwitterion
  L-Asp = L-aspartate(1-)
  ASRGL1 heterodimer = complex of ASRGL1(1-167), ASRGL1(168-308)
References, PMID: 19839645, 22861376, 22891768, 8141778, 24768817
Next: step 2, step 5

Step 2. PAH:Fe2+ tetramer hydroxylates L-Phe to L-Tyr
Inputs: O2 + BH4 + L-Phe
Outputs: L-Tyr + 4aOH-BH4
Location: cytosol
Enzyme or catalyst: PAH:Fe2+ tetramer, phenylalanine 4-monooxygenase activity (EC 1.14.16.1)
Cytosolic phenylalanine hydroxylase (PAH) catalyzes the reaction of phenylalanine, molecular oxygen and tetrahydrobiopterin (BH4) to form tyrosine, water, and 4 alpha-hydroxytetrahydrobiopterin (4aOH-BH4) (Fusetti et al. 1998; Andersen et al. 2002). Defects in PAH lead to phenylalanine accumulation and the formation of abnormally high levels of phenylpyruvate, and phenyllactate (Guldberg et al. 1996) in reactions not annotated here.
Where:
  BH4 = sapropterin
  L-Tyr = L-tyrosine zwitterion
  4aOH-BH4 = 4a-hydroxy-L-erythro-5,6,7,8-tetrahydrobiopterin
  PAH:Fe2+ tetramer = complex of 4 PAH, 4 Fe2+
References, PMID: 9642259, 12126628, 8889590
Next: step 3
Leads on, in another pathway, to: TAT deaminates tyrosine (in Tyrosine catabolism)

Step 3. 4a-hydroxytetrahydrobiopterin => q-dihydrobiopterin + H2O
Inputs: 4aOH-BH4
Outputs: qDHB + H2O
Location: cytosol
Enzyme or catalyst: PCBD1 tetramer, 4-alpha-hydroxytetrahydrobiopterin dehydratase activity (EC 4.2.1.96)
Cytosolic pterin-4-alpha-carbinolamine dehydratase (PCDB1) catalyzes the reaction of 4a-hydroxytetrahydrobiopterin to form q-dihydrobiopterin and water (Hauer et al. 1993. The active enzyme is a homotetramer (Ficner et al. 1995); mutations in the PCDB1 gene are associated with mild hyperphenylalanemia in vivo (Citron et al. 1993).
Where:
  qDHB = (6R)-L-erythro-6,7-dihydrobiopterin
  PCBD1 tetramer = complex of 4 PCBD1
References, PMID: 8444860, 8352282, 7744010
Next: step 4

Step 4. q-dihydrobiopterin + NADH + H+ => tetrahydrobiopterin + NAD+
Inputs: NADH + qDHB + H+
Outputs: BH4 + NAD
Location: cytosol
Enzyme or catalyst: QDPR dimer, 6,7-dihydropteridine reductase activity (EC 1.5.1.34)
Cytosolic dihydropteridine reductase (QDPR) catalyzes the reaction of q-dihydrobiopterin with NADH + H+to form tetrahydrobiopterin and NAD+. The enzyme is a homodimer (Lockyer et al. 1987; Su et al. 1993).
Where:
  QDPR dimer = complex of 2 QDPR
References, PMID: 3033643, 8262916
Next: step 2

Step 5. phenylalanine + pyruvate => keto-phenylpyruvate + alanine
Inputs: L-Phe + Pyruvate
Outputs: L-Ala + kPPV
Location: cytosol
Enzyme or catalyst: PXLP-KYAT1 dimer, L-phenylalanine:pyruvate transaminase activity (EC 2.6.1.58)
CCBL1 (KAT 1) catalyzes the reaction of phenylalanine and pyruvate to form keto-phenylpyruvate (kPPV) and alanine. The active form of CCBL1 is a homodimer with one molecule of pyridoxal phosphate bound to each monomer (Baran et al. 1994; Han et al. 2009; Rossi et al. 2004). The enzyme's cytosolic localization is inferred from that of recombinant protein overexpressed in transfected cells (Perry et al. 1995).
Where:
  L-Ala = L-alanine zwitterion
  kPPV = keto-phenylpyruvate
  PXLP-KYAT1 dimer = complex of 2 PXLP-K247-KYAT1
  PXLP-K247-KYAT1: with N6-pyridoxal phosphate-L-lysine at 247
References, PMID: 19338303, 7883047, 15364907, 8294935

Step 6. IL4I1:FAD oxidises L-Phe to kPPV
Inputs: H2O + O2 + L-Phe
Outputs: H2O2 + kPPV + NH4+
Location: extracellular region
Enzyme or catalyst: IL4I1:FAD, L-amino-acid oxidase activity (EC 1.4.3.2)
Extracellular L-amino-acid oxidase (IL4I1) catalyzes the reaction of phenylalanine, water, and molecular oxygen to form keto-phenylpyruvate, ammonia, and hydrogen peroxide. IL4I1, inferred to form a complex with FAD, has L-amino acid oxidase activity and with a strong preference for phenylalanine. The enzyme, found both in lysosomes and secreted into the extracellular space, is produced in the body by myeloid and dedritic cells (Boulland et al. 2007).
Where:
  IL4I1:FAD = complex of FAD, IL4I1
References, PMID: 17356132

Participating genes (6): ASRGL1, IL4I1, KYAT1, PAH, PCBD1, QDPR